Ethanol degradation in Mus musculus (Mouse)

Class: Alcohol metabolism

Sub-pathway: acetate from ethanol
Step 2 of 2: Aldehyde dehydrogenase, cytosolic 1, gene Aldh1a7, UniProt O35945, EC 1.2.1.3
  an aldehyde + NAD(+) + H2O = a carboxylate + NADH + 2 H(+) [RHEA:16185]
  Location: Cytoplasm
  Function: Can oxidize benzaldehyde, propionaldehyde and acetaldehyde (By similarity). No detectable activity with retinal.
Step 2 of 2: Aldehyde dehydrogenase family 1 member B1, mitochondrial, gene Aldh1b1, UniProt Q9CZS1, EC 1.2.1.28, 1.2.1.3, 1.2.1.36, 1.7.1.-
  an aldehyde + NAD(+) + H2O => a carboxylate + NADH + 2 H(+) [RHEA:16185]
  acetaldehyde + NAD(+) + H2O => acetate + NADH + 2 H(+) [RHEA:25294]
  propanal + NAD(+) + H2O => propanoate + NADH + 2 H(+) [RHEA:67256]
  hexanal + NAD(+) + H2O => hexanoate + NADH + 2 H(+) [RHEA:67276]
  nonanal + NAD(+) + H2O => nonanoate + NADH + 2 H(+) [RHEA:69759]
  benzaldehyde + NAD(+) + H2O => benzoate + NADH + 2 H(+) [RHEA:11840]
  (E)-4-hydroxynon-2-enal + NAD(+) + H2O => (E)-4-hydroxynon-2-enoate + NADH + 2 H(+) [RHEA:67248]
  malonaldehyde + NAD(+) + H2O => 3-oxopropanoate + NADH + 2 H(+) [RHEA:67252]
  all-trans-retinal + NAD(+) + H2O = all-trans-retinoate + NADH + 2 H(+) [RHEA:42080]
  nitroglycerin + NADH => 1,2-dinitroglycerol + nitrite + NAD(+) [RHEA:80159]
  nitroglycerin + NADH => 1,3-dinitroglycerol + nitrite + NAD(+) [RHEA:80155]
  Location: Mitochondrion matrix
  Evidence for the pathway: by similarity
Step 2 of 2: Aldehyde dehydrogenase, mitochondrial, gene Aldh2, UniProt P47738, EC 1.2.1.19, 1.2.1.24, 1.2.1.3, 1.2.1.36, 1.2.1.46, 1.7.1.-
  an aldehyde + NAD(+) + H2O => a carboxylate + NADH + 2 H(+) [RHEA:16185] PMID:8058062
  acetaldehyde + NAD(+) + H2O => acetate + NADH + 2 H(+) [RHEA:25294]
  3,4-dihydroxyphenylacetaldehyde + NAD(+) + H2O => 3,4-dihydroxyphenylacetate + NADH + 2 H(+) [RHEA:69080]
  4-aminobutanal + NAD(+) + H2O => 4-aminobutanoate + NADH + 2 H(+) [RHEA:19105]
  formaldehyde + NAD(+) + H2O => formate + NADH + 2 H(+) [RHEA:16425]
  all-trans-retinal + NAD(+) + H2O => all-trans-retinoate + NADH + 2 H(+) [RHEA:42080] PMID:8058062
  acrolein + NAD(+) + H2O => acrylate + NADH + 2 H(+) [RHEA:69084]
  (E)-4-hydroxynon-2-enal + NAD(+) + H2O => (E)-4-hydroxynon-2-enoate + NADH + 2 H(+) [RHEA:67248]
  succinate semialdehyde + NAD(+) + H2O => succinate + NADH + 2 H(+) [RHEA:13217]
  propanal + NAD(+) + H2O => propanoate + NADH + 2 H(+) [RHEA:67256]
  malonaldehyde + NAD(+) + H2O => 3-oxopropanoate + NADH + 2 H(+) [RHEA:67252]
  (2E)-but-2-enal + NAD(+) + H2O => (2E)-2-butenoate + NADH + 2 H(+) [RHEA:87183]
  nitroglycerin + NADH => 1,2-dinitroglycerol + nitrite + NAD(+) [RHEA:80159]
  nitroglycerin + NADH => 1,3-dinitroglycerol + nitrite + NAD(+) [RHEA:80155]
  Location: Mitochondrion
  Function: Mitochondrial aldehyde dehydrogenase with broad substrate specificity which participates in the detoxification of ethanol-derived acetaldehyde and endogenous aldehydes, including those arising from lipid peroxidation (PubMed:8058062). The reaction mechanism involves a nucleophilic attack on the aldehyde substrate, resulting in formation of a thiohemiacetal intermediate. Subsequent hydride transfer to NAD+, yields a thioester intermediate which is hydrolyzed to the carboxylic acid product through activation of a water molecule by the catalytic glutamate. In vivo, ALDH2 is required for the clearance of formaldehyde, a cytotoxic and carcinogenic endogenous metabolite that induces DNA damage. It also catalyzes the oxidation of 3,4-dihydroxyphenylacetaldehyde (DOPAL), a reactive intermediate of dopamine catabolism, to 3,4-dihydroxyphenylacetate (DOPAC) (By similarity). ALDH2 may also catalyze the oxidation of 4-aminobutanal (gamma-aminobutyraldehyde) to 4-aminobutanoate (GABA), representing an alternative route for GABA biosynthesis from polyamine catabolism (By similarity). In vitro, ALDH2 catalyzes the oxidation of acrolein, malondialdehyde, and 4-hydroxynonenal (4-HNE). It also exhibits esterase activity that is enhanced by NAD+ but does not require it, although the physiological relevance of this activity remains unclear (By similarity).
  Function: Also denitrates nitroglycerin, generating nitric oxide (NO) by a mechanism that remains incompletely understood.
  Evidence for the pathway: by similarity
Step 2 of 2: Aldehyde dehydrogenase family 3 member B1, gene Aldh3b1, UniProt Q80VQ0, EC 1.2.1.28, 1.2.1.5, 1.2.1.7, 1.2.1.48
  an aldehyde + NAD(+) + H2O => a carboxylate + NADH + 2 H(+) [RHEA:16185] PMID:25286108
  a long-chain fatty aldehyde + NAD(+) + H2O => a long-chain fatty acid + NADH + 2 H(+) [RHEA:10652] PMID:25286108
  a medium-chain fatty aldehyde + NAD(+) + H2O => a medium-chain fatty acid + NADH + 2 H(+) [RHEA:69763] PMID:25286108
  octanal + NAD(+) + H2O => octanoate + NADH + 2 H(+) [RHEA:44100] PMID:25286108
  nonanal + NAD(+) + H2O => nonanoate + NADH + 2 H(+) [RHEA:69759]
  hexadecanoate + NADH + 2 H(+) => hexadecanal + NAD(+) + H2O [RHEA:33739] PMID:25286108
  (2E)-octenal + NAD(+) + H2O => (2E)-octenoate + NADH + 2 H(+) [RHEA:59920]
  (E)-non-2-enal + NAD(+) + H2O => (E)-non-2-enoate + NADH + 2 H(+) [RHEA:69767]
  (E)-4-hydroxynon-2-enal + NAD(+) + H2O => (E)-4-hydroxynon-2-enoate + NADH + 2 H(+) [RHEA:67248]
  (2E)-hexadecenal + NAD(+) + H2O => (E)-hexadec-2-enoate + NADH + 2 H(+) [RHEA:36135]
  benzaldehyde + NAD(+) + H2O => benzoate + NADH + 2 H(+) [RHEA:11840]
  an aldehyde + NADP(+) + H2O => a carboxylate + NADPH + 2 H(+) [RHEA:11888]
  a medium-chain fatty aldehyde + NADP(+) + H2O => a medium-chain fatty acid + NADPH + 2 H(+) [RHEA:80815]
  hexanal + NADP(+) + H2O => hexanoate + NADPH + 2 H(+) [RHEA:59908]
  octanal + NADP(+) + H2O => octanoate + NADPH + 2 H(+) [RHEA:59904]
  nonanal + NADP(+) + H2O => nonanoate + NADPH + 2 H(+) [RHEA:80819]
  (2E)-octenal + NADP(+) + H2O => (2E)-octenoate + NADPH + 2 H(+) [RHEA:59916]
  (E)-non-2-enal + NADP(+) + H2O => (E)-non-2-enoate + NADPH + 2 H(+) [RHEA:60692]
  (E)-4-hydroxynon-2-enal + NADP(+) + H2O => (E)-4-hydroxynon-2-enoate + NADPH + 2 H(+) [RHEA:59912]
  benzaldehyde + NADP(+) + H2O => benzoate + NADPH + 2 H(+) [RHEA:21660]
  Location: Cell membrane; Lipid-anchor
  Function: Oxidizes medium and long chain saturated and unsaturated fatty aldehydes generated in the plasma membrane into non-toxic fatty acids (PubMed:17382292, PubMed:25286108). May have a protective role against the cytotoxicity induced by lipid peroxidation. Short-chain fatty aldehydes are not good substrates. Can use both NADP(+) and NAD(+) as electron acceptor in vitro, however in vivo preference will depend on their tissue levels. Low activity towards acetaldehyde and 3,4-dihydroxyphenylacetaldehyde. Able to metabolize aromatic aldehydes such as benzaldehyde to their acid form (By similarity).
Step 2 of 2: Aldehyde dehydrogenase family 3 member B2, gene Aldh3b2, UniProt E9Q3E1, EC 1.2.1.3, 1.2.1.48
  an aldehyde + NAD(+) + H2O => a carboxylate + NADH + 2 H(+) [RHEA:16185] PMID:25286108
  a long-chain fatty aldehyde + NAD(+) + H2O => a long-chain fatty acid + NADH + 2 H(+) [RHEA:10652] PMID:25286108
  a medium-chain fatty aldehyde + NAD(+) + H2O => a medium-chain fatty acid + NADH + 2 H(+) [RHEA:69763] PMID:25286108
  hexadecanoate + NADH + 2 H(+) => hexadecanal + NAD(+) + H2O [RHEA:33739] PMID:25286108
  octanal + NAD(+) + H2O => octanoate + NADH + 2 H(+) [RHEA:44100] PMID:25286108
  Location: Lipid droplet
  Evidence for the pathway: by similarity
